Reaction: S-Adenosyl-L-methionine + (S)-Norreticuline <-> S-Adenosyl-L-homocysteine + (S)-Reticuline (SABIO-RK)